Caption: The PLD signaling pathway in primary epithelial cells. Activation of M3 muscarinic receptors stimulates Rho to cause the association of ROCK1 and PLD1. This stimulates MEK and ERK and attenuates protein secretion.
Paper: Phospholipase D1, but Not D2, Regulates Protein Secretion Via Rho/ROCK in a Ras/Raf-Independent, MEK-Dependent Manner in Rat Lacrimal Gland. Robin R. Hodges, et al. Invest Ophthalmol Vis Sci. 2011 Apr;52(5):2199-2210. PMC3080178, F9
Pathway figure: The PLD signaling pathway in primary epithelial cells
